EC 2.3.1.8: phosphate acetyltransferase (BRENDA) (part 1 of 3)
Reaction: acetyl-CoA + phosphate = CoA + acetyl phosphate
Class: Transferases > Acyltransferases > Transferring groups other than aminoacyl groups
Synonyms: acetyl-S-CoA: orthophosphate acetyltransferase, acetyltransferase, phosphate, aster yellows witches'-broom phosphotransacetylase-like enzyme, AYWB-PduL, CAT2, EutD, phosphate acetyltransferase, phosphoacylase, phosphotransacetylase, phosphotransacetylase EutD, phosphotransacetylase Pta, PTA, Pta-1, Pta-2, PtaII1, PtaII2
BRENDA pathways: acetate fermentation; butanoate fermentation; ornithine metabolism; propanol degradation; purine metabolism; threonine metabolism
KEGG pathways: Butanoate metabolism; Methane metabolism; Microbial metabolism in diverse environments; Propanoate metabolism; Pyruvate metabolism; Taurine and hypotaurine metabolism
MetaCyc pathways: (S)-lactate fermentation to propanoate, acetate and hydrogen; (S)-propane-1,2-diol degradation; L-lysine fermentation to acetate and butanoate; L-threonine degradation I; acetate and ATP formation from acetyl-CoA I; acetylene degradation (anaerobic); ethanolamine utilization; gallate degradation III (anaerobic); heterolactic fermentation; lactate fermentation to acetate, CO2 and hydrogen (Desulfovibrionales); methanogenesis from acetate; mixed acid fermentation; purine nucleobases degradation II (anaerobic); pyruvate fermentation to acetate II; pyruvate fermentation to acetate IV; pyruvate fermentation to butanoate; sulfoacetaldehyde degradation I; sulfolactate degradation II; superpathway of fermentation (Chlamydomonas reinhardtii)

Preston, G.G.; Zeiher, C.; Wall, J.D.; Emerich, D.W. Acetate-activating enzymes of Bradyrhizobium japonicum bacteroids (1989), Appl. Environ. Microbiol., 55, 165-170.
Organisms: Bradyrhizobium japonicum
Natural substrates and products: acetyl-CoA + phosphate -> CoA + acetyl phosphate
Metals and ions: K+ (activates); NH4+
Inhibitors (-): arsenate; Na+

Stadtman, E.R. Phosphotransacetylase from Clostridium kluyveri (1955), Methods Enzymol., 1, 596-599.
Organisms: Clostridium kluyveri
Natural substrates and products: acetyl-CoA + phosphate -> CoA + acetyl phosphate
Substrates and products: acetyl-CoA + phosphate -> CoA + acetyl phosphate (in reverse reaction specific for CoA); arsenate + acetyl-CoA -> acetyl arsenate + CoA; butyryl-CoA + phosphate -> CoA + butyryl phosphate (at a rate 0.01 as rapid as acetyl-CoA); arsenolysis; propionyl-CoA + phosphate -> CoA + propionyl phosphate (at a rate 0.1 to 0.5 as rapid as acetyl-CoA)
Metals and ions: K+ (enzyme is inactive in absence of K+ or NH4+, maximal activation at about 0.02 M); NH4+ (K+ or NH4+ at concentration above 10 mM required for maximum activity, enzyme is inactive in absence of K+ or NH4+, maximal activation at about 0.02 M)
Inhibitors (-): ADP; ATP; citrate buffer (0.1 M, pH 8.0); Diethylbarbiturate (potassium diethylbarbiturate buffer, 0.1 M, pH 8.0); Li+; Na+; potassium diphosphate (0.1 M, pH 8.0)
Specific activity: assay methods
pH optimum: 7.4-8.4
pH range: 6.6-9
Stability: activity is lost upon dialysis and cannot be restored by addition of known cofactors or crude boiled extracts
Storage: -10°C, stable for several months

Bergmeyer, H.U.; Holz, G.; Klotsch, H.; Lang, G. Phosphotransacetylase aus Clostridium kluyveri (1963), Biochem. Z., 338, 114-121.
Organisms: Clostridium kluyveri
Natural substrates and products: acetyl-CoA + phosphate <=> CoA + acetyl phosphate
Substrates and products: acetyl-CoA + phosphate <=> CoA + acetyl phosphate (in reverse reaction specific for CoA)
Metals and ions: NH4+ (required for maximum activity, optimum at 7 mM (NH4)2SO4); phosphate (1 mM, weak activation)
Inhibitors (-): 2,2'-dipyridyl; CuSO4; K+; KCN (weak); Mg2+; MnCl2 (weak); Na+; p-chloromercuribenzoate; Tris(hydroxymethyl)aminomethane (weak)
KM: 0.56 mM for CoA; 0.66 mM for acetyl phosphate
Specific activity: 9100 µmol/min/mg (after crystallization)
Molecular weight: 38000-41000 Da (ultracentrifugation)
pH optimum: 7.4
pH range: 6.6-8.2 (about 50% of activity maximum at pH 6.6 pH and 8.2)
Temperature range: 22-40 °C (only small effect of temperature in this range)
pH stability: 6 (1.5 mg/ml protein concentration, 0.15 M ammonium sulfate, 40°C, 5 min, stable)
Thermal stability: 40 °C (5 min, 1.5 mg/ml protein concentration, 0.15 M ammonium sulfate, pH 6, stable); 45 °C (5 min, 1.5 mg/ml protein concentration, 0.15 M ammonium sulfate, pH 6, 15% loss of activity); 50 °C (5 min, 1.5 mg/ml protein concentration, 0.15 M ammonium sulfate, pH 6, 48% loss of activity); 60 °C (5 min, 1.5 mg/ml protein concentration, 0.15 M ammonium sulfate, pH 6, 98% loss of activity)
Stability: dilute solutions are instable, in frozen state stable
Storage: 0-4°C, 2.7-3.0 M ammonium sulfate, months

Stadtman, E.R. The purification and properties of phosphotransacetylase (1952), J. Biol. Chem., 196, 527-534.
Organisms: Clostridium kluyveri
Natural substrates and products: acetyl-CoA + phosphate <=> CoA + acetyl phosphate
Substrates and products: arsenate + acetyl-CoA -> acetyl arsenate + CoA; arsenolysis
Metals and ions: K+ (activates); K+ (rate of arsenolysis increases with increasing potassium or ammonium salt concentration and reaches a maximum rate at 0.02 to 0.03 M salt concentration); NH4+ (rate of arsenolysis increases with increasing potassium or ammonium salt concentration and reaches a maximum rate at 0.02 to 0.03 M salt concentration)
Activators (+): 1,3-dimercaptopropanol (activates at 0.01 M); cysteine (activates at 0.01 M); hydrogen sulfide (activates at 0.01 M); thiolglycolic acid (activates at 0.01 M)
Inhibitors (-): citrate buffer (0.1 M, pH 8.0); Diethylbarbiturate (potassium diethylbarbiturate buffer, 0.1 M, pH 8.0); Li+ (23% inhibition); Na+ (85% inhibition); phosphate (inhibition of arsenolysis); potassium diphosphate (0.1 M, pH 8.0)
Specific activity: 950 µmol/min/mg
pH optimum: 7.4-8.2
pH range: 6.8-8.6 (pH 6.8: about 25% of activity maximum, pH 8.6: about 90% of activity maximum)
Storage: -20°C, 0.2 M phosphate or Tris-HCl, pH 8.0, several months

Duhr, E.F.; Owens, M.S.; Barden, R.E. Irreversible inhibition of phosphotransacetylase by S-dimethylarsino-CoA (1983), Biochim. Biophys. Acta, 749, 84-90.
Organisms: Clostridium kluyveri
Natural substrates and products: acetyl-CoA + phosphate -> CoA + acetyl phosphate
Inhibitors (-): desulfo-CoA (competitive); S-dimethylarsino-CoA (irreversible inhibition, phosphate protects)
Ki: 0.02 mM for desulfo-CoA

Kreuzberg, K.; Umlauf, H.; Blaschkowski, H.P. Purification and properties of phosphotransacetylase from the eucaryotic green alga Chlorogonium elongatum (1985), Biochim. Biophys. Acta, 842, 22-29.
Organisms: Chlorogonium elongatum
Protein: green alga
Reaction and mechanism: acetyl-CoA + phosphate = CoA + acetyl phosphate (rapid equilibrium random bi-bi reaction mechanism)
Natural substrates and products: acetyl-CoA + phosphate <=> CoA + acetyl phosphate; physiological function in anaerobic metabolism of eukaryotic green algae rather than in aerobic acetate activation
Metals and ions: K+; NH4+; Tris (maximum activity with Tris buffer, with HEPES and MES catalysis is lowered by ca. 15%)
Inhibitors (-): acetyl-CoA (competitive); ADP (no effect); ATP (no effect); iodoacetamide (70% inactivation after 1 min at 5 mM); iodoacetic acid (76% inactivation after 4 min at 5 mM); phosphate (competitive); S-dimethylarsino-CoA
KM: 0.078 mM for acetyl-CoA; 0.09 mM for CoA (arsenolysis); 0.093 mM for CoA; 0.311 mM for acetyl phosphate; 0.66 mM for acetyl phosphate; 5.44 mM for phosphate
Specific activity: assay methods
Subunits: hexamer (6 * 44000, SDS-PAGE)
Molecular weight: 44000 Da (6 * 44000, SDS-PAGE); 280000 Da (gel filtration, SDS-PAGE)
pH optimum: maximum activity with Tris buffer, with HEPES and MES catalysis is lowered by ca. 15%; 7.6 (both directions)
Temperature optimum: 28 °C (both directions)
Thermal stability: 50 °C (t1/2 18 min)
Stability: stabilized by addition of 200 mM ammonium sulfate and 2-5 mM mercaptans to the extraction buffer

Henkin, J.; Abeles, R.H. Evidence against an acyl-enzyme intermediate in the reaction catalyzed by clostridial phosphotransacetylase (1976), Biochemistry, 15, 3472-3479.
Organisms: Clostridium kluyveri
Reaction and mechanism: acetyl-CoA + phosphate = CoA + acetyl phosphate (reaction mechanism); acetyl-CoA + phosphate = CoA + acetyl phosphate (evidence against an acyl-enzyme intermediate)
Natural substrates and products: acetyl-CoA + phosphate <=> CoA + acetyl phosphate
Inhibitors (-): 5,5'-dithiobis(2-nitrobenzoic acid); acetyl-CoA (competitive); arsenate; coenzyme A (competitive); desulfo-CoA (competitive); diphosphate (non competitive); N-ethylmaleimide; phosphate (competitive with respect to acyl phosphate, non competitive with respect to CoA)
Subunits: x * 70000, SDS-PAGE
Molecular weight: 70000 Da (x * 70000, SDS-PAGE)

Kyrtopoulos, S.A.; Satchell, D.P.N. Kinetic studies with phosphotransacetylase. V. The mechanism of activation by univalent cations (1973), Biochim. Biophys. Acta, 321, 126-142.
Organisms: Clostridium kluyveri
Natural substrates and products: acetyl-CoA + phosphate <=> CoA + acetyl phosphate
Metals and ions: K+ (enzyme is activated by low concentrations of NH4+, K+ and Na+, sequence of effectiveness: NH4+, K+, Na+); mechanism of activation by univalent cations; Na+ (less effective than NH4+ and K+); NH4+ (enzyme is activated by low concentrations of NH4+, K+ and Na+, sequence of effectiveness: NH4+, K+, Na+)
Inhibitors (-): Na+ (acts as inhibitor in the presence of NH4+ or K+, competitive inhibition)
KM: effects of monovalent kations

Kyrtopoulos, S.A.; Satchell, D.P.N. Kinetic studies with phosphotransacetylase. II. The acetylation of arsenate by acetyl coenzyme A (1972), Biochim. Biophys. Acta, 268, 334-343.
Organisms: Clostridium kluyveri
Natural substrates and products: acetyl-CoA + phosphate <=> CoA + acetyl phosphate
Substrates and products: arsenate + acetyl-CoA -> acetyl arsenate + CoA
Inhibitors (-): coenzyme A
pH range: pH effects on enzymatic reaction

Hibbert, F.; Kyrtopoulos, S.A.; Satchell, D.P.N. Kinetic studies with phosphotransacetylase (1971), Biochim. Biophys. Acta, 242, 39-54.
Organisms: Clostridium kluyveri
Reaction and mechanism: acetyl-CoA + phosphate = CoA + acetyl phosphate (reaction mechanism)
Natural substrates and products: acetyl-CoA + phosphate <=> CoA + acetyl phosphate
Metals and ions: K+
Inhibitors (-): p-chloromercuribenzoate
KM: kinetic studies
Source tissue: commercial preparation

Pelroy, R.A.; Whiteley, H.R. Kinetic properties of phosphotransacetylase from Veillonella alcalescens (1972), J. Bacteriol., 111, 47-55.
Organisms: Veillonella parvula
Reaction and mechanism: acetyl-CoA + phosphate = CoA + acetyl phosphate (rapid equilibrium random bi-bi reaction mechanism)
Natural substrates and products: acetyl-CoA + phosphate <=> CoA + acetyl phosphate
Substrates and products: acetyl-CoA + phosphate <=> CoA + acetyl phosphate (rate of acetyl-CoA synthesis is 6.5times greater than rate of acetyl phosphate synthesis)
Inhibitors (-): acetyl-CoA (competitive); ADP (50% inhibition at 6 mM, MgCl2 reverses inhibition); ATP (50% inhibition at 1.5 mM, MgCl2 reverses inhibition); coenzyme A (competitive)
KM: 0.0086 mM for acetyl-CoA; 0.33 mM for CoA; 0.59 mM for acetyl phosphate; 9.3 mM for phosphate
Purification: partial

Whiteley, H.R.; Pelroy, R.A. Purification and properties of phosphotransacetylase from Veillonella alcalescens (1972), J. Biol. Chem., 247, 1911-1917.
Organisms: Veillonella parvula
Natural substrates and products: acetyl-CoA + phosphate -> CoA + acetyl phosphate
Inhibitors (-): ATP
Specific activity: 396 µmol/min/mg
Subunits: dimer (2 * 35000-40000, SDS-PAGE)
Molecular weight: 75000-80000 Da (gel filtration)
Thermal stability: 37 °C (half-life: 20 min)
Stability: divalent cations, e.g. FeSO4, Fe(NH4)2SO4, MgCl2, MnCl2, MgSO4 or ATP increase lability; increased stability is obtained by adding a reducing agent and a component of the reaction
Storage: 4°C or -20°C, protein concentration 0.5 mg/ml, several weeks

Drake, H.L.; Hu, S.I.; Wood, H.G. Purification of five components from Clostridium thermoaceticum which catalyze synthesis of acetate from pyruvate and methyltetrahydrofolate. Properties of phosphotransacetylase (1981), J. Biol. Chem., 256, 11137-11144.
Organisms: Moorella thermoacetica
Natural substrates and products: acetyl-CoA + phosphate -> CoA + acetyl phosphate
Metals and ions: K+ (no effect); NH4+ (no effect)
Inhibitors (-): Mn2+
Specific activity: 12.8 µmol/min/mg
Subunits: tetramer (4 * 20000, SDS-PAGE)
Molecular weight: 20000 Da (4 * 20000, SDS-PAGE); 88000 Da (gel filtration)
pH optimum: 7.6
Temperature optimum: 75 °C
Thermal stability: 100 °C (2 min, complete inactivation after boiling)

Vigenschow, H.; Schwarm, H.M.; Knobloch, K. Purification and characterization of a phosphotransacetylase from Rhodopseudomonas palustris (1986), Biol. Chem. Hoppe-Seyler, 367, 957-962.
Organisms: Rhodopseudomonas palustris
Natural substrates and products: acetyl-CoA + phosphate -> CoA + acetyl phosphate
Metals and ions: K+ (activates); K+ (KCl activates); NH4+ (activates); NH4+ (NH4Cl activates)
Inhibitors (-): (NH4)2SO4 (activation at low concentration, inhibition at high concentration); coenzyme A (strong substrate inhibition); LiCl (slight); MgCl2 (activation at low concentration, inhibition at high concentration); NaCl (slight); SO42-
KM: 0.15 mM for CoA; 4.7 mM for acetyl phosphate
Specific activity: 31.6 µmol/min/mg
Subunits: monomer (1 * 52500, SDS-PAGE)
Molecular weight: 52500 Da (1 * 52500, SDS-PAGE); 54500 Da (gel filtration)
pH optimum: 7.8
Temperature optimum: 38 °C
Thermal stability: 60 °C (pH 8.0, 50 mM Tris/HCl, complete loss of activity after 1 min)
Stability: (NH4)2SO4, Na2SO4, NaCl or KCl stabilizes; ammonium sulfate and potassium phosphate stabilize; ethylene glycol 20% v/v stabilizes; labile in dilute solutions or at elevated temperatures; MgCl2 destabilizes; NH4Cl sligthly stabilizes; repeated freezing and thawing inactivates
Storage: -24°C, (NH4)2SO4, 50-70% loss of activity after some months

Lundie, L.L.; Ferry, J.G. Activation of acetate by Methanosarcina thermophila. Purification and characterization of phosphotransacetylase (1989), J. Biol. Chem., 264, 18392-18396.
Organisms: Methanosarcina thermophila
Natural substrates and products: acetyl-CoA + phosphate <=> CoA + acetyl phosphate
Substrates and products: acetyl-CoA + phosphate <=> CoA + acetyl phosphate (rate of acetyl-CoA synthesis is 10times greater than rate of acetyl phosphate synthesis)
Metals and ions: K+ (K+ or NH4+ at concentration above 10 mM required for maximum activity); NH4+ (above 10 mM)
Inhibitors (-): (NH4)2SO4 (above 10 mM); arsenate; Na+; phosphate (end product inhibitor); potassium phosphate (above 10 mM); SO42-
Specific activity: 2469 µmol/min/mg
Localisation: soluble
Subunits: monomer (1 * 43000, SDS-PAGE)
Molecular weight: 43000 Da (1 * 43000, SDS-PAGE); 52000 Da (gel filtration)
pH optimum: 7
Temperature optimum: 35-45 °C
Thermal stability: sulfate and phosphate partially protect against heat inactivation; 70 °C (5 min, stable up to 70°C in absence of additional salts); 80 °C (5 min, complete inactivation in absence of additional salts)
Stability: sulfate and phosphate partially protect against heat inactivation
Storage: stable for at least 3 h when stored on ice
Oxidation stability: stable to air

Rado, T.A.; Hoch, J.A. Phosphotransacetylase from Bacillus subtilis: purification and physiological studies (1973), Biochim. Biophys. Acta, 321, 114-125.
Organisms: Bacillus subtilis
Natural substrates and products: acetyl-CoA + phosphate <=> CoA + acetyl phosphate
Substrates and products: acetyl-CoA + phosphate <=> CoA + acetyl phosphate (formation of acetyl-CoA is favored); butyryl-CoA + phosphate -> CoA + butyryl phosphate; propionyl-CoA + phosphate -> CoA + propionyl phosphate
Metals and ions: K+ (3.4fold stimulation at 10 mM); NH4+ (5.2fold stimulation at 10 mM)
Inhibitors (-): ADP (inhibitory at 1 mM); AMP (inhibitory at 1 mM); ATP (inhibitory at 1 mM); Ba2+ (15% inhibition at 1 mM, 76% inhibition at 10 mM); Ca2+ (50% inhibition at 1 mM); Mn2+ (50% inhibition at 1 mM); palmitoyl-CoA (competitive)
KM: 0.058 mM for butyryl-CoA; 0.06 mM for acetyl-CoA; 0.15 mM for propionyl-CoA
Specific activity: 1371 µmol/min/mg
Molecular weight: 90000 Da (gel filtration)
pH optimum: 7.6
Purification: 600fold

Robinson, J.R.; Sagers, R.D. Phosphotransacetylase from Clostridium acidiurici (1972), J. Bacteriol., 112, 465-473.
Organisms: Gottschalkia acidurici
Natural substrates and products: acetyl-CoA + phosphate -> CoA + acetyl phosphate
Metals and ions: Fe2+ (required, Fe2+ or Mn2+, Mn2+ is 50-75% as effective as Fe2+); Mn2+ (required, Fe2+ or Mn2+, Mn2+ is 50-75% as effective as Fe2+); no activity with: Fe3+, Zn2+, Mg2+, Co2+, Ni2+, Sn2+, Cu2+, Mo6+, K+, NH4+
Inhibitors (-): arsenate (50% inhibition at 10 mM); Diethylbarbiturate; diphosphate (50% inhibition at 12 mM); inhibition by various buffer systems; phosphate; Tris-citrate
Specific activity: 7100 µmol/min/mg
Molecular weight: 63000-75000 Da (gel filtration)
pH optimum: 8-8.1
pH range: 7-8.7 (pH 7.0: about 10% of activity maximum, pH 8.7: about 20% of activity maximum)
Thermal stability: 88 °C (60 min, 44% loss of activity)
Stability: 50-60% loss of activity after dialysis for 8 h against 0.05 M Tris buffer, Fe2+ and dithiothreitol stabilize

Smith, L.T.; Kaplan, N.O. Purification of phosphotransacetylase by affinity chromatography (1979), Anal. Biochem., 95, 2-7.
Organisms: Clostridium kluyveri
Natural substrates and products: acetyl-CoA + phosphate -> CoA + acetyl phosphate
Specific activity: 7140 µmol/min/mg
Purification: affinity chromatography, 73% pure

Shimizu, M.; Suzuki, T.; Kameda, K.Y.; Abiko, Y. Phosphotransacetylase of Escherichia coli B, purification and properties (1969), Biochim. Biophys. Acta, 191, 550-558.
Organisms: Escherichia coli
Natural substrates and products: acetyl-CoA + phosphate -> CoA + acetyl phosphate
Inhibitors (-): desulfo-CoA

Suzuki, T. Phosphotransacetylase of Escherichia coli B, activation by pyruvate and inhibition by NADH and certain nucleotides (1969), Biochim. Biophys. Acta, 191, 559-569.
Organisms: Escherichia coli
Natural substrates and products: acetyl-CoA + phosphate -> CoA + acetyl phosphate
Activators (+): pyruvate
Inhibitors (-): desulfo-CoA
Ki: 0.004 mM for desulfo-CoA

Nojiri, T.; Tanaka, F.; Nakayama, I. Purification and properties of phosphotransacetylase from Lactobacillus fermenti (1971), J. Biochem., 69, 789-801.
Organisms: Limosilactobacillus fermentum, Limosilactobacillus fermentum DSM 20391
Protein: IFO 3071 [Limosilactobacillus fermentum, Limosilactobacillus fermentum DSM 20391]
Natural substrates and products: acetyl-CoA + phosphate <=> CoA + acetyl phosphate [Limosilactobacillus fermentum, Limosilactobacillus fermentum DSM 20391]
Substrates and products: 3'-dephospho-CoA + acetyl phosphate -> acetyl-3'-dephospho-CoA + phosphate (rate is about one tenth of the activity with CoA) [Limosilactobacillus fermentum, Limosilactobacillus fermentum DSM 20391]
Metals and ions: K+ (activates) [Limosilactobacillus fermentum]; NH4+ (activates) [Limosilactobacillus fermentum]; Rb+ (stimulates) [Limosilactobacillus fermentum]
Inhibitors (-): Ba2+ [Limosilactobacillus fermentum]; Ca2+ [Limosilactobacillus fermentum]; Cs+ [Limosilactobacillus fermentum]; Li+ [Limosilactobacillus fermentum]; Mg2+ [Limosilactobacillus fermentum]; N-ethylmaleimide (above 0.1 mM) [Limosilactobacillus fermentum]; p-chloromercuribenzoate (above 0.1 mM) [Limosilactobacillus fermentum]
KM: 0.087 mM for CoA [Limosilactobacillus fermentum]
Specific activity: 1124 µmol/min/mg [Limosilactobacillus fermentum]
Molecular weight: 68000 Da (gel filtration) [Limosilactobacillus fermentum]
pH optimum: 7.6 (Tris buffer) [Limosilactobacillus fermentum]
Thermal stability: 45 °C (unstable, can be stabilized by ammonium sulfate) [Limosilactobacillus fermentum]
Stability: lyophilization causes almost complete loss of enzyme activity [Limosilactobacillus fermentum]

Kyrtopoulos, S.A.; Satchell, D.P.N. Kinetic studies with phosphotransacetylase. 3. The acylation of phosphate ions by acetyl coenzyme A (1972), Biochim. Biophys. Acta, 276, 376-382.
Organisms: Clostridium kluyveri
Reaction and mechanism: acetyl-CoA + phosphate = CoA + acetyl phosphate (reaction mechanism)
Natural substrates and products: acetyl-CoA + phosphate <=> CoA + acetyl phosphate
KM: kinetic studies
pH range: pH effects on enzymatic reaction

Kyrtopoulos, S.A.; Satchell, D.P.N. Kinetic studies with phosphotransacetylase. IV. Inhibition by products (1972), Biochim. Biophys. Acta, 276, 383-391.
Organisms: Clostridium kluyveri
Reaction and mechanism: acetyl-CoA + phosphate = CoA + acetyl phosphate (reaction mechanism)
Natural substrates and products: acetyl-CoA + phosphate <=> CoA + acetyl phosphate
Substrates and products: arsenate + acetyl-CoA -> acetyl arsenate + CoA
Inhibitors (-): acetyl phosphate; coenzyme A (competitive with respect to acetyl-CoA, non competitive with respect to phosphate); overview: product inhibition; phosphate
KM: kinetic studies

Bresters, T.W.; Krul, J.; Scheepens, P.C.; Veeger, C. Phosphotransacetylase associated with the pyruvate dehydrogenase complex from the nitrogen fixing Azotobacter vinelandii (1972), FEBS Lett., 22, 305-309.
Organisms: Azotobacter vinelandii
Natural substrates and products: acetyl-CoA + phosphate -> CoA + acetyl phosphate
Purification: enzyme is associated with the pyruvate dehydrogenase complex

Bock, A.K.; Glasemacher, J.; Schmidt, R.; Schonheit, P. Purification and characterization of two extremely thermostable enzymes, phosphate acetyltransferase and acetate kinase, from the hyperthermophilic eubacterium Thermotoga maritima (1999), J. Bacteriol., 181, 1861-1867.
Organisms: Thermotoga maritima
Protein: hyperthermophilic eubacterium
Natural substrates and products: acetyl-CoA + phosphate <=> CoA + acetyl phosphate
Substrates and products: butyryl-CoA + phosphate -> CoA + butyryl phosphate; propionyl-CoA + phosphate -> CoA + propionyl phosphate
KM: 0.0231 mM for acetyl-CoA; 0.024 mM for acetyl phosphate; 0.03 mM for CoA; 0.111 mM for phosphate
Specific activity: 225 µmol/min/mg
Subunits: tetramer (alpha4, homotetramer, 4 * 34000, SDS-PAGE)
Molecular weight: 34000 Da (alpha4, homotetramer, 4 * 34000, SDS-PAGE); 170000 Da (gel filtration)
Temperature optimum: 90 °C
Thermal stability: 80 °C (stable for 120 min); 90 °C (60% loss of activity after 120 min); 100 °C (60% loss of activity after 120 min)
Storage: -20°C, no loss of activity for several weeks
Purification: apparent homogeneity

Boynton, Z.L.; Bennett, G.N.; Rudolph, F.B. Cloning, sequencing, and expression of genes encoding phosphotransacetylase and acetate kinase from Clostridium acetobutylicum ATCC 824 (1996), Appl. Environ. Microbiol., 62, 2758-2766.
Organisms: Clostridium acetobutylicum
Natural substrates and products: acetyl-CoA + phosphate -> CoA + acetyl phosphate
Specific activity: specific activities of recombinant plasmids expressed in Escherichia coli and Clostridium acetobutylicum
Molecular weight: 36200 Da (calculated from amino acid sequence)

Iyer, P.P.; Ferry, J.G. Role of arginines in coenzyme A binding and catalysis by the phosphotransacetylase from Methanosarcina thermophila (2001), J. Bacteriol., 183, 4244-4250.
Organisms: Methanosarcina thermophila
Natural substrates and products: acetyl-CoA + phosphate <=> CoA + acetyl phosphate
Inhibitors (-): 2,3-Butanedione (almost complete loss of wild-type enzyme activity after 10 min at 10 mM); desulfo-CoA (strong competitive inhibitor); phosphate
Ki: 0.001 mM for desulfo-CoA; 0.32 mM for phosphate (R133Q mutant); 0.52 mM for phosphate (R87Q mutant); 0.81 mM for phosphate (wild-type enzyme)
KM: 0.07 mM for CoA (wild-type); 0.11 mM for CoA (R133K mutant); 0.27 mM for CoA (R87E mutant); 0.36 mM for CoA (R133A mutant); 0.7 mM for CoA (R133Q mutant); 0.7 mM for CoA (R133E mutant); 0.75 mM for CoA (R87K mutant); 0.8 mM for desulfo-CoA (R87E mutant); 0.8 mM for desulfo-CoA (R133K mutant); 0.9 mM for CoA (R87A mutant); 1 mM for desulfo-CoA (R133E mutant); 1.1 mM for CoA (R87Q mutant); 1.3 mM for desulfo-CoA (R87Q mutant); 1.3 mM for desulfo-CoA (R133A mutant); 1.4 mM for desulfo-CoA (wild-type); 3.9 mM for desulfo-CoA (R87K mutant); 4 mM for desulfo-CoA (R133Q mutant); 6 mM for desulfo-CoA (R87A mutant)
kcat: 0.00467 s-1 for desulfo-CoA (R133E mutant); 0.0125 s-1 for desulfo-CoA (R133A mutant); 0.133 s-1 for desulfo-CoA (R133K mutant); 0.283 s-1 for CoA (R87E mutant); 0.383 s-1 for desulfo-CoA (R87E mutant); 0.467 s-1 for desulfo-CoA (R133Q mutant); 0.683 s-1 for desulfo-CoA (R87K mutant); 0.733 s-1 for CoA (R133E mutant); 1.63 s-1 for desulfo-CoA (R87Q mutant); 3.07 s-1 for desulfo-CoA (R87A mutant); 4.53 s-1 for desulfo-CoA (wild-type); 6.22 s-1 for CoA (R87K mutant); 6.97 s-1 for CoA (R133K mutant); 10.5 s-1 for CoA (R133A mutant); 19.1 s-1 for CoA (R133Q mutant); 20.4 s-1 for CoA (R87A mutant); 23.2 s-1 for CoA (R87Q mutant); 81.3 s-1 for CoA (wild-type)
Variants: R133A (altered kinetic properties, increased Km for CoA); R133E (altered kinetic properties, increased Km for CoA); R133K (altered kinetic properties, increased Km for CoA); R133Q (altered kinetic properties, increased Km for CoA); R87A (altered kinetic properties, increased Km for CoA); R87E (altered kinetic properties, increased Km for CoA); R87K (altered kinetic properties, increased Km for CoA); R87Q (altered kinetic properties, increased Km for CoA)

Knorr, R.; Ehrmann, M.A.; Vogel, R.F. Cloning of the phosphotransacetylase gene from Lactobacillus sanfranciscensis and characterization of its gene product (2001), J. Basic Microbiol., 41, 339-349.
Organisms: Fructilactobacillus sanfranciscensis
Natural substrates and products: acetyl-CoA + phosphate <=> CoA + acetyl phosphate
KM: 0.1 mM for CoA; 0.6 mM for acetyl-CoA; 1.3 mM for acetyl phosphate; 6.7 mM for phosphate
Specific activity: 1940 µmol/min/mg
Molecular weight: 35500 Da (calculated from amino acid sequence); 40000 Da (SDS-PAGE)
pH optimum: 8.1-9.1
Temperature optimum: 49-58 °C
pH stability: 7-10 (stable)
Thermal stability: 60 °C (inactivation after 15 min)
Purification: homogeneity, biotinylated fusion protein

Latimer, M.T.; Ferry, J.G. Cloning, sequence analysis, and hyperexpression of the genes encoding phosphotransacetylase and acetate kinase from Methanosarcina thermophila (1993), J. Bacteriol., 175, 6822-6829.
Organisms: Methanosarcina thermophila, Methanosarcina thermophila TM-1
Specific activity: 9006 µmol/min/mg [Methanosarcina thermophila]
Molecular weight: 35200 Da (calculated from amino acid sequence) [Methanosarcina thermophila]
Purification: homogeneity [Methanosarcina thermophila]

Rasche, M.E.; Smith, K.S.; Ferry, J.G. Identification of cysteine and arginine residues essential for the phosphotransacetylase from Methanosarcina thermophila (1997), J. Bacteriol., 179, 7712-7717.
Organisms: Methanosarcina thermophila
Natural substrates and products: acetyl-CoA + phosphate <=> CoA + acetyl phosphate
Inhibitors (-): N-ethylmaleimide; Phenylglyoxal (33% inhibition after preincubation with phenylglyoxal)
KM: 0.034 mM for CoA (R287Q mutant); 0.037 mM for CoA (R310Q mutant); 0.043 mM for acetyl phosphate (R87Q mutant); 0.071 mM for CoA (C159S mutant); 0.073 mM for acetyl phosphate (R133Q mutant); 0.073 mM for CoA (C159A/C277A/C312A/C325A mutant); 0.078 mM for CoA (C325A mutant); 0.086 mM for CoA (C277A/C312A/C325A mutant); 0.089 mM for CoA (wild-type after expression in E. coli); 0.09 mM for CoA (wild tpye); 0.092 mM for CoA (C312A mutant); 0.093 mM for CoA (C159A mutant); 0.093 mM for CoA (C277A mutant); 0.166 mM for acetyl phosphate (R287Q mutant); 0.17 mM for acetyl phosphate (wild tpye); 0.18 mM for acetyl phosphate (wild-type after expression in E. coli); 0.187 mM for acetyl phosphate (C277A mutant); 0.191 mM for acetyl phosphate (C159S mutant); 0.198 mM for acetyl phosphate (C312A mutant); 0.206 mM for acetyl phosphate (C159A mutant); 0.222 mM for acetyl phosphate (C159A/C277A/C312A/C325A mutant); 0.23 mM for acetyl phosphate (C325A mutant); 0.253 mM for CoA (R28Q mutant); 0.254 mM for acetyl phosphate (C277A/C312A/C325A mutant); 0.747 mM for CoA (R87Q mutant); 0.775 mM for acetyl phosphate (R310Q mutant); 1.32 mM for acetyl phosphate (R28Q mutant); 1.694 mM for CoA (R133Q mutant)
kcat: 1.32 s-1 for acetyl phosphate (C159A mutant); 1.42 s-1 for CoA (R310Q mutant); 1.48 s-1 for CoA (C159A mutant); 1.63 s-1 for acetyl phosphate (R310Q mutant); 3.03 s-1 for acetyl phosphate (C159A/C277A/C312A/C325A mutant); 3.3 s-1 for CoA (C159A/C277A/C312A/C325A mutant); 4.93 s-1 for acetyl phosphate (R87Q mutant); 5.45 s-1 for acetyl phosphate (mutant R287Q); 5.95 s-1 for CoA (mutant R287Q); 12.5 s-1 for acetyl phosphate (R133Q mutant); 24.1 s-1 for acetyl phosphate (mutant R28Q); 24.6 s-1 for CoA (R87Q mutant); 26 s-1 for CoA (mutant R28Q); 40.6 s-1 for acetyl phosphate (wild type); 44.5 s-1 for acetyl phosphate (C312A mutant); 45.6 s-1 for CoA (R133Q mutant); 51.6 s-1 for acetyl phosphate (C277A/C312A/C325A mutant); 53.6 s-1 for CoA (C277A/C312A/C325A mutant); 53.8 s-1 for CoA (wild type); 55.4 s-1 for CoA (C312A mutant); 57.6 s-1 for acetyl phosphate (C325A mutant); 59.9 s-1 for CoA (C325A mutant); 66.3 s-1 for acetyl phosphate (C159S mutant); 68.5 s-1 for acetyl phosphate (wild-type after expression in E. coli); 73.5 s-1 for CoA (C159S mutant); 87.5 s-1 for CoA (wild-type after expression in E. coli); 94.9 s-1 for acetyl phosphate (C277A mutant); 100 s-1 for CoA (C277A mutant)
Variants: C159A (Km similar to wild-type enzyme); C159A/C277A/C312A/C325A (Km similar to wild-type enzyme); C159S (Km similar to wild-type enzyme); C277A (Km similar to wild-type enzyme); C277A/C312A/C325A (Km similar to wild-type enzyme); C312A (Km similar to wild-type enzyme); C325A (Km similar to wild-type enzyme); R133Q (increased Km for CoA, decreased Km for acetyl phosphate); R287Q (decreased Km for CoA); R28Q (increased Km); R310Q (decreased Km for CoA); R87Q (increased Km for CoA, decreased Km for acetyl phosphate)

Shin, B.S.; Choi, S.K.; Park, S.H. Regulation of the Bacillus subtilis phosphotransacetylase gene (1999), J. Biochem., 126, 333-339.
Organisms: Bacillus subtilis
Protein: wild-type and mutant deficient in enzyme activity
Natural substrates and products: acetyl-CoA + phosphate <=> CoA + acetyl phosphate
Specific activity: 1150 µmol/min/mg
Subunits: dimer (2 * 36000, SDS-PAGE)
Molecular weight: 36000 Da (2 * 36000, SDS-PAGE); 76000 Da (gel filtration)
Purification: fusion protein with beta-galactosidase

Summers, M.L.; Denton, M.C.; McDermott, T.R. Genes coding for phosphotransacetylase and acetate kinase in Sinorhizobium meliloti are in an operon that is inducible by phosphate stress and controlled by PhoB (1999), J. Bacteriol., 181, 2217-2224.
Organisms: Sinorhizobium meliloti
Protein: wild-type and mutant strains
Natural substrates and products: acetyl-CoA + phosphate -> CoA + acetyl phosphate

Iyer, P.P.; Lawrence, S.H.; Yennawar, H.P.; Ferry, J.G. Expression, purification, crystallization and preliminary X-ray analysis of phosphotransacetylase from Methanosarcina thermophila (2003), Acta Crystallogr. Sect. D, 59, 1517-1520.
Organisms: Methanosarcina thermophila
Natural substrates and products: acetyl-CoA + phosphate <=> CoA + acetyl phosphate
kcat: 4500 s-1 for acetyl-CoA
Subunits: dimer (in solution, dynamic light scattering)
Molecular weight: 71300 Da (calculated from hydrodynamic radius obtained from dynamic light scattering)
Crystal structure: hanging drop vapor diffusion method
Cloning: expressed in soluble form in Escherichia coli BL21-DE3
Purification: recombinant enzyme from Escherichia coli

Brinsmade, S.R.; Escalante-Semerena, J.C. The eutD gene of Salmonella enterica encodes a protein with phosphotransacetylase enzyme activity (2004), J. Bacteriol., 186, 1890-1892.
Organisms: Salmonella enterica
Protein: serovar typhimurium LT2
Natural substrates and products: acetyl-CoA + phosphate <=> CoA + acetyl phosphate (enables growth on acetate as carbon and energy source, required for ethanolamine catabolism)
Substrates and products: acetyl-CoA + phosphate <=> CoA + acetyl phosphate
KM: 0.046 mM for CoA (30°C); 0.129 mM for acetyl phosphate (30°C)
kcat: 1927 s-1 for acetyl phosphate (30°C, calculated per monomer)
pH optimum: 7.2
pH range: 6.5-7.8 (90% loss of activity at pH 6.5, 25% loss of activity at pH 7.8)
Thermal stability: 25 °C (50% loss of activity within 5 min); 45 °C (90% loss of activity within 5 min)
Cloning: expressed as His-tag fusion protein in Escherichia coli BL21(lambdaDE3)
Purification: recombinant protein using His-tag